Interferon alpha-5 (gene IFNA5, UniProt P01569, HMDBP14010); also called IFN-alpha-5, Interferon alpha-61, Interferon alpha-G, LeIF G

Organism: Homo sapiens
Specific function: Produced by macrophages, IFN-alpha have antiviral activities. Interferon stimulates the production of two enzymes: a protein kinase and an oligoadenylate synthetase.
Domains: Interferon (PF00143)

Pathways
Autoimmune thyroid disease (map05320); Coronavirus disease - COVID-19 (map05171); Cytokine-cytokine receptor interaction (map04060); Cytosolic DNA-sensing pathway (map04623); Epstein-Barr virus infection (map05169); Hepatitis B (map05161); Hepatitis C (map05160); Herpes simplex virus 1 infection (map05168); Human cytomegalovirus infection (map05163); Human immunodeficiency virus 1 infection (map05170); Human papillomavirus infection (map05165); Influenza A (map05164); JAK-STAT signaling pathway (map04630); Kaposi sarcoma-associated herpesvirus infection (map05167); Lipid and atherosclerosis (map05417); Measles (map05162); Natural killer cell mediated cytotoxicity (map04650); Necroptosis (map04217); NOD-like receptor signaling pathway (map04621); PI3K-Akt signaling pathway (map04151); RIG-I-like receptor signaling pathway (map04622); Toll-like receptor signaling pathway (map04620); Tuberculosis (map05152)

Associated metabolites
Oligoadenylate

Gene Ontology
Biological process: defense response to virus; T cell activation involved in immune response; B cell differentiation; blood coagulation; humoral immune response; response to exogenous dsRNA; cytokine-mediated signaling pathway; positive regulation of peptidyl-serine phosphorylation of STAT protein; type I interferon-mediated signaling pathway; B cell proliferation; adaptive immune response; natural killer cell activation involved in immune response
Cellular component: extracellular space; extracellular region
Molecular function: type I interferon receptor binding; cytokine receptor binding; cytokine activity

References
PMID 15489334, PMID 15164053, PMID 15340161, PMID 6163083, PMID 4057246